Reaction: 2,3-bis-O-geranylgeranyl-sn-glycero-1-phospho-1'-myo-inositol 3-phosphate (MNXM10735) + H2O (WATER) = 2,3-bis-O-geranylgeranyl-sn-glycero-1-phospho-1'-myo-inositol (MNXM16147) + phosphate (MNXM9)
Mass and charge balanced.
Compounds:
- 2,3-bis-O-geranylgeranyl-sn-glycero-1-phospho-1'-myo-inositol 3-phosphate (MNXM10735; metacycM:CPD-11917), C49H81O14P2, charge -3, SMILES CC(C)=CCC/C(C)=C/CC/C(C)=C/CC/C(C)=C/COC[C@@H](COP(=O)([O-])O[C@@H]1[C@H](O)[C@H](OP(=O)([O-])[O-])[C@@H](O)[C@H](O)[C@H]1O)OC/C=C(\C)CC/C=C(\C)CC/C=C(\C)CCC=C(C)C
- H2O (WATER; mnx:WATER), H2O, charge 0, SMILES [H]O[H]
- 2,3-bis-O-geranylgeranyl-sn-glycero-1-phospho-1'-myo-inositol (MNXM16147; metacycM:CPD-11918), C49H82O11P, charge -1, SMILES CC(C)=CCC/C(C)=C/CC/C(C)=C/CC/C(C)=C/COC[C@@H](COP(=O)([O-])O[C@@H]1[C@H](O)[C@H](O)[C@@H](O)[C@H](O)[C@H]1O)OC/C=C(\C)CC/C=C(\C)CC/C=C(\C)CCC=C(C)C
- phosphate (MNXM9; chebi:43474), HO4P, charge -2, SMILES [H]OP(=O)([O-])[O-]

The same reaction in each source database:
- MetaCyc: 2,3-bis-O-geranylgeranyl-sn-glycero-1-phospho-1'-myo-inositol 3-phosphate + H2O => 2,3-bis-O-geranylgeranyl-sn-glycero-1-phospho-1'-myo-inositol + phosphate
- ModelSEED: H2O + AIP = Phosphate + AI

Names: archaetidylinositol phosphate phosphatase; RXN-10934.c; RXN-10934.p

Source identifiers: MetaCyc RXN-10934, ModelSEED rxn21232, ModelSEED rxn21233
MetaNetX MNXR116595
